Beneficial effects of metformin on cardiovascular system
Mechanisms of action of metformin in type 2 diabetes: Effects on mitochondria and leukocyte-endothelium interactions. Nadezda Apostolova, et al. Redox Biol. 2020 Jul;34:101517. PMC7296337, F3

Beneficial effects of metformin on cardiovascular system. Metformin inhibits lipogenesis by downregulation of sterol regulatory element-binding protein (SREBP) expression and activity; it confers protection from lipoapoptosis by alleviating ER stress; it ameliorates cardiovascular system function by preventing abnormal vascular smooth muscle cell (VSMCs) proliferation and migration and by increasing AMPK signalling and nitric oxide (NO) production in endothelial vascular cells. Metformin ameliorates tissue insulin sensitivity, which leads to a decrease in glucose serum levels and inhibits NF-κB pathway signalling, thus diminishing inflammation; it prevents the conversion of monocytes into macrophages; it increases ATP cassette transporter type 1 (ABCA-1) activity, promoting the export of cholesterol from lipid-rich macrophages and ameliorating high-density lipoprotein cholesterol (HDL-c) function, thus reducing leukocyte-endothelium interactions and atherosclerotic risk.
